Pathway figure: Ferroptosis Analysis and ELISA Validation
Paper: Protein corona proteomics characterizes low-abundance plasma protein signatures and highlights ferroptosis-associated signals in uremic hemodialysis patients. Fengying Zhou, et al. Clin Proteomics. 2026;23(NA). PMC12977566, F4
Text mining of the figure suggests these Homo sapiens genes: TNNI2, MYL2, BPI, MMP8, B2M, LBP, PLA2G2A, CYBB, LTF, SOD2, PRNP, HGF, MB, HADHB, FABP4, RETN, STEAP3, NCOA4, GPX4, ALOX15, ACSL1

Caption: Ferroptosis Analysis and ELISA Validation. (A) Intersection analysis of ferroptosis-related pathways and DEPs: The venn diagram highlights 5 proteins enriched in ferroptosis pathway; (B) Focused PPI subnetwork of five ferroptosis-related proteins (TFRC, ALOX15, CYBB, PRNP, and ACSL1), the network was extracted from the global PPI network by selecting the most strongly interacting proteins; (C) Schematic of ferroptosis mechanism with protein localization: ferroptosis is a regulated form of cell death characterized by iron accumulation and lipid peroxidation. Its core mechanisms involve dysregulated iron metabolism leading to ROS generation, the FSP1-CoQ10-NAD(P)H axis that counteracts lipid peroxidation, and the classical glutathione-GPX4 antioxidant defense pathway. In this study, five ferroptosis-related DEPs (TFRC, PRNP, CYBB, ALOX15, and ACSL1) were identified and mapped to key regulatory nodes within the pathway. Among them, TFRC, PRNP, CYBB, and ALOX15 were upregulated in the hemodialysis group, whereas ACSL1 was downregulated. This schematic is intended for hypothesis generation and does not constitute mechanistic evidence from the current dataset. (D) ELISA validation results, hemodialysis group (n = 12) vs. HC group (n = 12)): ALOX15 expression was upregulated in the hemodialysis group (P < 0.0001), showing consistency with the proteomic trend for ALOX15. The other four proteins (TFRC, ACSL1, PRNP, and CYBB) did not show statistically significant differences by ELISA
